# phosphatidylinositol 3-kinase catalytic subunit type 3
Class: enzyme
Family: Phosphatidylinositol 3-kinase family; Phosphatidylinositol kinases
Genes: human PIK3C3; mouse Pik3c3; rat Pik3c3

Ligands:
1. PIK-III (inhibitor, inhibition, selective; pIC50 7.7; human; PMID 25327288)
2. PQR620 (inhibitor, inhibition; pKd 5.6; human; PMID 30359003)
3. SAR260301 (inhibitor, inhibition; pIC50 6.7; human; PMID 24387221)
4. SAR405 (inhibitor, inhibition, selective; pKd 8.8; human; PMID 25326666)
5. VPS34-IN-1 (inhibitor, inhibition; pIC50 8.4; human)
6. compound 12b [PMID: 31465220] (inhibitor, inhibition; pKd 5.5; human; PMID 31465220)
7. compound 41 [PMID: 31855425] (inhibitor, inhibition; pIC50 7.2; human; PMID 31855425)
8. compound 41 [PMID: 31855425] (inhibitor, inhibition; pKd 7.2; human; PMID 31855425)
9. compound 5 [PMID: 34779204] (inhibitor, inhibition; pIC50 7.1; human; PMID 34779204)
10. compound 82 [PMID: 21332118] (inhibitor, inhibition; pKi 7.5; human; PMID 21332118)
11. torin 2 (inhibitor, inhibition; pIC50 8.1; human; PMID 21322566)